A KEGG ortholog group

[Reactions catalysed]
- dTDP-D-glucuronate + NAD+ <=> dTDP-4-oxo-alpha-D-xylose + CO2 + NADH + H+ (R11472)

[Pathways]
- Polyketide sugar unit biosynthesis (map00523)
- Biosynthesis of secondary metabolites (map01110)

This ortholog is dTDP-alpha-D-glucuronic acid decarboxylase.
KEGG ortholog K21332
Symbol: calS9, atmS9
EC: 1.1.1.-
